Reaction: H2O + Insulin B chain <-> Unknown (SABIO-RK)

Enterococcus faecalis subsp. liquefaciens: enzyme (EC 3.4.24.30).
  - H2O + Insulin B chain => Unknown; rate law Michaelis-Menten; pH 7.8, 37 °C; Km(Insulin B chain) 7.25e-05 M, Vmax 0.001258 mol s^-1 g^-1, concentration(unknown compound) 0.0002 to 0.002 mg/ml